Curated chemical-gene interactions, Comparative Toxicogenomics Database
Organism: Bos taurus

The compound results in decreased expression of mRNA:
- MMP2 (PMID 21247626)

Compound: aglepristone (MeSH C419063)
